protoheme,donor:oxygen oxidoreductase (mycobilin-producing)
KEGG reaction R11741

[Equation]
Heme + 3 Reduced acceptor + 3 Oxygen <=> Mycobilin a + Fe2+ + 3 Acceptor + 3 H2O

[Compounds]
H2O (C00001, H2O)
Oxygen (C00007, O2)
Acceptor (C00028)
Reduced acceptor (C00030)
Heme (C00032, C34H32FeN4O4)
Fe2+ (C14818, Fe)
Mycobilin a (C21624, C34H34N4O7)

[Enzymes]
heme oxygenase (mycobilin-producing) (EC 1.14.99.57)

[Cross-references]
RHEA: 52235
